Pathway figure: Key autophagy pathway and its regulators (natural compounds) for treating diverse cancers
Paper: Molecular Insights into the Multifunctional Role of Natural Compounds: Autophagy Modulation and Cancer Prevention. Md. Ataur Rahman, et al. Biomedicines. 2020 Nov;8(11):517. PMC7699596, F3
Possible Homo sapiens genes, matched automatically to the figure's text: RAF1, TSC2, TSC1, MTOR, ULK1

Caption: Key autophagy pathway and its regulators (natural compounds) for treating diverse cancers. This figure is modified from Wang et al. []. Natural compounds activate autophagy by several autophagic signaling targets and show a close relationship with cancer development and control. Multiple signaling pathways are activated or inhibited by natural compounds to modulate cancer cells.
